# nitric oxide reductase NorE protein
KEGG ortholog K02164
Symbol: norE

[Reactions catalysed]
* 2 Nitric oxide + 2 Ferrocytochrome c + 2 H+ <=> Nitrous oxide + 2 Ferricytochrome c + H2O (R00294)

[Functional classification]
* KEGG Orthology (KO) > Not Included in Pathway or Brite > Unclassified: metabolism > Energy metabolism

[Genes in model organisms]
* Pseudomonas aeruginosa PAO1: PA0521

[Cross-references]
* COG: COG1845
* TC: 3.D.4.10
